Reaction: NAD+ + cis-1,2-Dihydroxy-4-methylcyclohexa-3,5-diene-1-carboxylate <-> NADH + H+ + CO2 + 4-Methylcatechol (SABIO-RK)